# 2-(3,4,5-Trimethoxyphenyl)-5,6,7,8-tetramethoxy-4H-1-benzopyran-4-one
KEGG compound C14953

Properties:
  Formula: C22H24O9
  Exact mass: 432.1420
  Mol weight: 432.42

Classification:
  Lipids > PK  Polyketides > PK12 Flavonoids > PK1211 Flavones and Flavonols
  Phytochemical compounds > Flavonoids > Flavonoids > Flavones

Cross-references:
  CAS: 6965-36-2
  PubChem: 17395951
  LIPIDMAPS: LMPK12111494
  KNApSAcK: C00003977
  NIKKAJI: J410.366A
